bisphenol A (part 1 of 8)
Ovis aries, Comparative Toxicogenomics Database, MeSH C006780

Bisphenol A results in decreased expression of mRNA:
- AKAP10, AMOTL2, ARID3A, ARID3B, ARRDC4, ATP1A2, ATP7B, ATXN2, BCL6, C18H15ORF39, CCL22, CCR5, CDC42EP3, CDC42SE1, CDR2L, CKAP2L, CMKLR1, COL8A1, COPZ1, CPEB3, CYTB, DENND2C, DHCR24, ECE1, EEIG1, ENC1, FITM2, FOSL1, FOXP2, FRAS1, FURIN, GADD45B, GGA3, GLDN, GTF3C2, HES1, IL1A, JAK3, KDM6B, KLF10, KLF11, KLF9, KLHL11, KLHL21, KLHL31, LIF, LPCAT1, LRATD1, LZTS1, MAP1A, MAP3K14, MARK2, MMP16, MXRA7, MYADM, NAB2, ND4L, NFIC, NR4A1, OSBPL5, PFKFB3, PHF19, PHLDB1, PLEKHG2, PLEKHO2, PLXNA2, PPP1R18, PPP1R9B, PRKAG3, PRPF4B, PSD4, RALGDS, RARA, RASSF5, RIN2, S1PR3, SALL2, SEPTIN8, SERPINE1, SGMS2, SH2D1B, SH3GL1, SIX4, SLC25A30, SLC44A2, SLC7A5, SNN, SRF, SSH3, TARDBP, TEAD3, THBD, TIA1, TRHDE, TXNIP, VCL, ZBTB7A, ZFAT, ZNF207, ZSCAN2 (PMID 36737804)
- A1CF, ADGRL4, ANXA5, APOD, APP, C12H1ORF21, C1QTNF1, C3AR1, CA12, CAST, CD34, CD9, CDA, CDKN1A, CDYL2, CFHR5, CHRND, CLDN7, CLIC2, COLEC12, CP, DBNDD2, DIAPH1, DPP6, DQA, DUSP10, ECHDC3, EPCAM, FAM20B, FARP1, FCER1G, FGA, FGG, GC, GPC1, GREB1L, HEBP1, HPX, HSD17B12, HSPB1, IGFBP5, INVS, JSRP1, KCNH2, KIAA0040, KIT, KRT19, LBP, LGALS1, LGMN, LHFPL3, LOXL4, MAP3K4, MAPK12, MFAP4, MGP, MIR154A, MIR26B, MIR30B, MMP7, MMRN1, MSLN, NOS1, ONECUT2, OVAR, PLG, PLS1, PLVAP, PODXL, RBM20, RDH11, RPS28, SCPEP1, SH2D4A, SLC44A4, SLCO2A1, SPECC1, TBX1, TLR2, TUBA4A, TUBB, USP24, VIM, WFDC2, WNT5A, YPEL1, ZNF358 (PMID 35817127)
- ADH1C, ADRB3, AKNA, APOA1, CASS4, CCL23, CREB3L3, CSF3R, CYP4F3, DLK1, DRC1, DUSP2, EGR1, FABP3, FGB, FLVCR2, FOLR2, FOS, HTATIP2, IGHG4, IGHM, KLHDC8A, LGALS9, LPAR1, LSAMP, LYVE1, MGST2, MLPH, MS4A8, NALF2, NCF1, NPM1, NPR3, PLA2G4D, PLAUR, PLEKHG6, PTGER4, PTGR1, RASL10B, RGS2, RNASE1, SDS, SECTM1, SLC10A4, SLC45A3, SLIT3, SORCS3, ST6GALNAC5, STMN2, TFF2, TH, TMEM171, TNNI1, TPSB2, UCP2 (PMID 28079927)
- MIR100, MIR1179, MIR1263, MIR134, MIR135B, MIR1471, MIR182, MIR187, MIR1909, MIR1911, MIR192, MIR193B, MIR200B, MIR203, MIR219A1, MIR23B, MIR26A1, MIR296, MIR297, MIR302B, MIR342, MIR365-1, MIR380, MIR431, MIR449B, MIR500A, MIR505, MIR508, MIR509-3, MIR518D, MIR519E, MIR520G, MIR524, MIR548M, MIR551A, MIR558, MIR571, MIR582, MIR605, MIR639, MIR641, MIR649, MIR650, MIR885, MIR92A2, MIR940, MIRLET7A2 (PMID 23525218)
- AURKA, BOLL, BUB1B, DAZL, DMRT1, DMRTC2, KIF18A, MAD2L1, MAEL, MEIOB, RAD18, RAD51, SMC1B, STRA8, TEX11, TOPAZ1, TPX2, TRIP13 (PMID 35667523)
- ADORA3, ASPN, BCL2L15, BMP7, C2H2ORF88, CMKLR2, FMOD, HPCAL4, IL17RB, IL1RN, PILRA, RAB3B, SFRP2, SMPD3, SRGN, TYROBP (PMID 32417515)
- AFF2, ALCAM, ANKRD1, CGN, DPYD, FBN2, FILIP1L, HAS2, IQGAP2, KCNAB1, LCP1, PDE1A, PTPRD, TNC (PMID 35504463)
- BCL2, CAT, GABPB1, GPX1, HMOX1, NQO1, SOD2 (PMID 36841186)
- ADIPOQ, CEBPA, LPL, PPARG (PMID 28938450)
- AR, CYP11A1, ESR1, HSD3B1 (PMID 32092037)
- CASP3, CTSB, MYC (PMID 30528428)
- CLDN1, OCLN, TJP1 (PMID 37691111)
- DES, MYF5, MYOG (PMID 39083871)
- HIF1A, IGF1R, TNF (PMID 31726260)
- COL1A1, COL3A1 (PMID 27809950)
- ESR2, GNRH1 (PMID 20621667)
- CLOCK (PMID 38250971)
- GH (PMID 15223023)
- SOD1 (PMID 30853570)

Bisphenol A results in increased expression of mRNA:
- ABCA6, ACSS3, ADGRG3, AFM, AFMID, ARMH1, ARSI, BBS12, BTG2, C4H7ORF31, CABYR, CADPS2, CCDC14, CCDC152, CCDC17, CCSER1, CDV3, CEP290, CFAP46, CHRD, CHRDL2, COL11A2, CTNNA3, DENND2B, DERA, DNAH8, DOP1A, DSG3, DUSP1, EML5, EML6, ENO4, ETAA1, EXOC3L4, FAIM, FASN, FREM3, FSD2, GARIN4, GARIN5A, GPR156, GRB14, HBB, HR, IQANK1, IQCB1, ITGA9, ITGAL, KBTBD12, KCNT2, KIAA0753, LDHAL6B, LEKR1, LRRC15, LRRC4C, MAP2, MAP3K15, MCTP2, MEIOSIN, MINDY4, MIPOL1, MIR125B, MIR191, MIR200B, MIR22, MIR25, MIR409, MIR543, MOCOS, MYO5C, NFE2L3, NIBAN1, NPHP3, NR4A1, NUP210L, PACSIN1, PALB2, PATL2, PFKFB1, PGLYRP1, PIF1, PIK3C2G, PKD2L2, PLEKHH2, PLEKHH3, PRUNE2, PURG, RNF133, SNORC, SYNE2, TAF1A, TH, TRAPPC3L, TRIM45, TTC39C, ZBED5, ZBTB37, ZFAND4, ZNF503, ZNF599, ZNF674 (PMID 35817127)
- AKTIP, ANKRA2, ANKRD1, AP4S1, ARL4A, ARRDC3, ASB11, ASIC3, ATF4, BAMBI, BRF2, C1H1ORF50, C20H6ORF52, C7H15ORF61, CCDC163, CFAP276, CHAC1, CRYGS, CYP2J, DDIT4, DDX55, DNAJB9, DUS4L, ENTREP1, ERAS, ERMARD, FAM217A, FBXO4, GADD45A, GNB3, HERPUD1, ID3, IFRD1, ING2, JUN, KRTCAP3, LSMEM1, MAGIX, MARCHF11, MASP2, MAT2A, MIR21, MVD, NECAB2, NFIL3, OSR2, OVGP1, PIGH, PLK3, PNRC1, POLG2, PPP1R3C, PSTK, RABEPK, RASSF7, RGS16, RPP40, RRAGB, SCG3, SERPINC1, SETMAR, SLC18B1, SLC22A16, SLC39A2, SLC3A2, SNORD22, SOX15, SPATA7, SQLE, SREBF1, STAC3, STAR, TADA1, TAGLN3, TEX30, THOC1, TIPIN, ZFP69, ZNF404 (PMID 36737804)
- AGTR2, ALB, ALOX15, CLDN15, CNGA3, COL5A3, CTSK, CYGB, FCGR1A, ISLR2, MBNL3, PLS1, PLXNA4, PRELP, SFRP1, SFRP5, SGSH, SNED1, TGFBR3, WIF1, XPNPEP2 (PMID 35504463)
- CPNE3, CPVL, DNER, DQA, GBP4, HBA2, HCN4, HIF3A, HLA-C, IGSF21, KCNN2, LRRN1, MICB, PDGFD, PLCB1, PRSS35, PTPRU, SERPINB2, ZNF670 (PMID 28079927)
- ADIPOQ, CEBPA, DDIT3, EIF2AK3, ERN1, ESR2, FABP4, HSPA5, LPL, PPARG, SLC2A4, SOX6, WNT10B, XBP1, ZNF423 (PMID 28938450)
- CXCL8, DNMT3A, GSR, HDAC1, HDAC2, IGF2R, IGFBP1, IGFBP2, IGFBP3, IGFBP4, IL1B, SOD1, SOD2 (PMID 31726260)
- ATF6, BAX, BECN1, CASP3, CASP8, CASP9, MAP1LC3A, TP53, ULK1 (PMID 36841186)
- AGMAT, AZIN2, IFNT5, IGF2, ODC1, SLC7A1 (PMID 29635046)
- CCNP, DOCK3, FBXO24, SLC7A8, TNNC2, TTC9B (PMID 32417515)
- FAS, IL6, MYD88, TLR4, TNF, TNFSF11 (PMID 37691111)
- APOE, CISD2, GLB1, KL, PER2 (PMID 38250971)
- CDKN1A, CITED2, NR2F1, TMEM167A (PMID 35667523)
- CYP19, SRD5A1 (PMID 23525218)
- CYP17 (PMID 30853570)
- ESR1 (PMID 20621667)
- GDF9 (PMID 25778539)
- MYH1 (PMID 31501865)
- NPPA (PMID 27809950)

Bisphenol A results in increased expression of protein:
- ATF6, BAX, BECN1, CASP3, DDIT3, HSPA5, PINK1, PRKN (PMID 36841186)
- IL1B, IL6, TLR4, TNF (PMID 37691111)
- ESR1, ESR2 (PMID 14652134)
- CDKN1B (PMID 21722727)

Bisphenol A results in decreased expression of protein:
- BCL2, CAT, GPX1, SOD2 (PMID 36841186)
- ADIPOQ, AR, ESR2 (PMID 30853570)
- CLDN1, OCLN, TJP1 (PMID 37691111)
- MYH1, MYOD1, MYOG (PMID 39083871)

Bisphenol A affects the expression of mRNA:
- BAX, BCL2 (PMID 30528428)
- GSR (PMID 30853570)
- TXNIP (PMID 36737804)

Bisphenol A results in increased activity of protein:
- CASP8, CASP9 (PMID 36841186)

Bisphenol A results in decreased phosphorylation of protein:
- MAPK1, MAPK3 (PMID 32092037)

Bisphenol A results in decreased susceptibility to protein:
- FSHB (PMID 25778539)

Bisphenol A affects the activity of protein:
- GSR (PMID 30853570)

Bisphenol A affects the secretion of protein:
- LHB (PMID 20566471)

Bisphenol A results in increased lipidation of protein:
- MAP1LC3B (PMID 37691111)

Bisphenol A affects the expression of protein:
- MYF5 (PMID 39083871)

Interactions in context:
- [[Biotin co-treated with Pantothenic Acid co-treated with INS protein co-treated with Dexamethasone co-treated with 1-Methyl-3-isobutylxanthine co-treated with Rosiglitazone] results in increased susceptibility to bisphenol A] which results in decreased expression of AAK1 mRNA (PMID 35504463)
- [[Biotin co-treated with Pantothenic Acid co-treated with INS protein co-treated with Dexamethasone co-treated with 1-Methyl-3-isobutylxanthine co-treated with Rosiglitazone] results in increased susceptibility to bisphenol A] which results in decreased expression of ABCA3 mRNA (PMID 35504463)
- [[Biotin co-treated with Pantothenic Acid co-treated with INS protein co-treated with Dexamethasone co-treated with 1-Methyl-3-isobutylxanthine co-treated with Rosiglitazone] results in increased susceptibility to bisphenol A] which results in increased expression of ABCA9 mRNA (PMID 35504463)
- [[Biotin co-treated with Pantothenic Acid co-treated with INS protein co-treated with Dexamethasone co-treated with 1-Methyl-3-isobutylxanthine co-treated with Rosiglitazone] results in increased susceptibility to bisphenol A] which results in decreased expression of ABCC3 mRNA (PMID 35504463)
- [[Biotin co-treated with Pantothenic Acid co-treated with INS protein co-treated with Dexamethasone co-treated with 1-Methyl-3-isobutylxanthine co-treated with Rosiglitazone] results in increased susceptibility to bisphenol A] which results in decreased expression of ABHD2 mRNA (PMID 35504463)
- [[Biotin co-treated with Pantothenic Acid co-treated with INS protein co-treated with Dexamethasone co-treated with 1-Methyl-3-isobutylxanthine co-treated with Rosiglitazone] results in increased susceptibility to bisphenol A] which results in decreased expression of ABL2 mRNA (PMID 35504463)
- [[Biotin co-treated with Pantothenic Acid co-treated with INS protein co-treated with Dexamethasone co-treated with 1-Methyl-3-isobutylxanthine co-treated with Rosiglitazone] results in increased susceptibility to bisphenol A] which results in decreased expression of ABLIM1 mRNA (PMID 35504463)
- [[Biotin co-treated with Pantothenic Acid co-treated with INS protein co-treated with Dexamethasone co-treated with 1-Methyl-3-isobutylxanthine co-treated with Rosiglitazone] results in increased susceptibility to bisphenol A] which results in decreased expression of ABLIM3 mRNA (PMID 35504463)
- [[Biotin co-treated with Pantothenic Acid co-treated with INS protein co-treated with Dexamethasone co-treated with 1-Methyl-3-isobutylxanthine co-treated with Rosiglitazone] results in increased susceptibility to bisphenol A] which results in decreased expression of ACP2 mRNA (PMID 35504463)
- [[Biotin co-treated with Pantothenic Acid co-treated with INS protein co-treated with Dexamethasone co-treated with 1-Methyl-3-isobutylxanthine co-treated with Rosiglitazone] results in increased susceptibility to bisphenol A] which results in decreased expression of ACSM3 mRNA (PMID 35504463)
- [[Biotin co-treated with Pantothenic Acid co-treated with INS protein co-treated with Dexamethasone co-treated with 1-Methyl-3-isobutylxanthine co-treated with Rosiglitazone] results in increased susceptibility to bisphenol A] which results in decreased expression of ACVR2B mRNA (PMID 35504463)
- [[Biotin co-treated with Pantothenic Acid co-treated with INS protein co-treated with Dexamethasone co-treated with 1-Methyl-3-isobutylxanthine co-treated with Rosiglitazone] results in increased susceptibility to bisphenol A] which results in decreased expression of ADAM18 mRNA (PMID 35504463)
- [[Biotin co-treated with Pantothenic Acid co-treated with INS protein co-treated with Dexamethasone co-treated with 1-Methyl-3-isobutylxanthine co-treated with Rosiglitazone] results in increased susceptibility to bisphenol A] which results in decreased expression of ADAMTS12 mRNA (PMID 35504463)
- [[Biotin co-treated with Pantothenic Acid co-treated with INS protein co-treated with Dexamethasone co-treated with 1-Methyl-3-isobutylxanthine co-treated with Rosiglitazone] results in increased susceptibility to bisphenol A] which results in decreased expression of ADAMTS9 mRNA (PMID 35504463)
- [[Biotin co-treated with Pantothenic Acid co-treated with INS protein co-treated with Dexamethasone co-treated with 1-Methyl-3-isobutylxanthine co-treated with Rosiglitazone] results in increased susceptibility to bisphenol A] which results in decreased expression of ADGRL1 mRNA (PMID 35504463)
- [[Biotin co-treated with Pantothenic Acid co-treated with INS protein co-treated with Dexamethasone co-treated with 1-Methyl-3-isobutylxanthine co-treated with Rosiglitazone] results in increased susceptibility to bisphenol A] which results in decreased expression of ADGRL2 mRNA (PMID 35504463)
- [[Biotin co-treated with Pantothenic Acid co-treated with INS protein co-treated with Dexamethasone co-treated with 1-Methyl-3-isobutylxanthine co-treated with Rosiglitazone] results in increased susceptibility to bisphenol A] which results in decreased expression of ADGRV1 mRNA (PMID 35504463)
- [[Biotin co-treated with Pantothenic Acid co-treated with INS protein co-treated with Dexamethasone co-treated with 1-Methyl-3-isobutylxanthine co-treated with Rosiglitazone] results in increased susceptibility to bisphenol A] which results in increased expression of ADIG mRNA (PMID 35504463)
- [[Biotin co-treated with Pantothenic Acid co-treated with INS protein co-treated with Dexamethasone co-treated with 1-Methyl-3-isobutylxanthine co-treated with Rosiglitazone] results in increased susceptibility to bisphenol A] which results in decreased expression of ADIRF mRNA (PMID 35504463)
- [[Biotin co-treated with Pantothenic Acid co-treated with INS protein co-treated with Dexamethasone co-treated with 1-Methyl-3-isobutylxanthine co-treated with Rosiglitazone] results in increased susceptibility to bisphenol A] which results in decreased expression of ADPRH mRNA (PMID 35504463)
- [[Biotin co-treated with Pantothenic Acid co-treated with INS protein co-treated with Dexamethasone co-treated with 1-Methyl-3-isobutylxanthine co-treated with Rosiglitazone] results in increased susceptibility to bisphenol A] which results in decreased expression of ADRA1A mRNA (PMID 35504463)
- [[Biotin co-treated with Pantothenic Acid co-treated with INS protein co-treated with Dexamethasone co-treated with 1-Methyl-3-isobutylxanthine co-treated with Rosiglitazone] results in increased susceptibility to bisphenol A] which results in decreased expression of AFDN mRNA (PMID 35504463)
- [[Biotin co-treated with Pantothenic Acid co-treated with INS protein co-treated with Dexamethasone co-treated with 1-Methyl-3-isobutylxanthine co-treated with Rosiglitazone] results in increased susceptibility to bisphenol A] which results in decreased expression of AFF2 mRNA (PMID 35504463)
- [[Biotin co-treated with Pantothenic Acid co-treated with INS protein co-treated with Dexamethasone co-treated with 1-Methyl-3-isobutylxanthine co-treated with Rosiglitazone] results in increased susceptibility to bisphenol A] which results in decreased expression of AFP mRNA (PMID 35504463)
- [[Biotin co-treated with Pantothenic Acid co-treated with INS protein co-treated with Dexamethasone co-treated with 1-Methyl-3-isobutylxanthine co-treated with Rosiglitazone] results in increased susceptibility to bisphenol A] which results in decreased expression of AGO3 mRNA (PMID 35504463)
- [[Biotin co-treated with Pantothenic Acid co-treated with INS protein co-treated with Dexamethasone co-treated with 1-Methyl-3-isobutylxanthine co-treated with Rosiglitazone] results in increased susceptibility to bisphenol A] which results in decreased expression of AGO4 mRNA (PMID 35504463)
- [[Biotin co-treated with Pantothenic Acid co-treated with INS protein co-treated with Dexamethasone co-treated with 1-Methyl-3-isobutylxanthine co-treated with Rosiglitazone] results in increased susceptibility to bisphenol A] which results in increased expression of AGPAT2 mRNA (PMID 35504463)
- [[Biotin co-treated with Pantothenic Acid co-treated with INS protein co-treated with Dexamethasone co-treated with 1-Methyl-3-isobutylxanthine co-treated with Rosiglitazone] results in increased susceptibility to bisphenol A] which results in increased expression of AGTR2 mRNA (PMID 35504463)
- [[Biotin co-treated with Pantothenic Acid co-treated with INS protein co-treated with Dexamethasone co-treated with 1-Methyl-3-isobutylxanthine co-treated with Rosiglitazone] results in increased susceptibility to bisphenol A] which results in decreased expression of AKAP12 mRNA (PMID 35504463)
- bisphenol A affects the expression of and affects the phosphorylation of AKT1 protein (PMID 39083871)
- neohesperidin inhibits the reaction [bisphenol A affects the expression of and affects the phosphorylation of AKT1 protein] (PMID 39083871)
- [[Biotin co-treated with Pantothenic Acid co-treated with INS protein co-treated with Dexamethasone co-treated with 1-Methyl-3-isobutylxanthine co-treated with Rosiglitazone] results in increased susceptibility to bisphenol A] which results in decreased expression of AKT3 mRNA (PMID 35504463)
- [[Biotin co-treated with Pantothenic Acid co-treated with INS protein co-treated with Dexamethasone co-treated with 1-Methyl-3-isobutylxanthine co-treated with Rosiglitazone] results in increased susceptibility to bisphenol A] which results in decreased expression of AMIGO2 mRNA (PMID 35504463)
- [[Biotin co-treated with Pantothenic Acid co-treated with INS protein co-treated with Dexamethasone co-treated with 1-Methyl-3-isobutylxanthine co-treated with Rosiglitazone] results in increased susceptibility to bisphenol A] which results in decreased expression of ANK3 mRNA (PMID 35504463)
- [[Biotin co-treated with Pantothenic Acid co-treated with INS protein co-treated with Dexamethasone co-treated with 1-Methyl-3-isobutylxanthine co-treated with Rosiglitazone] results in increased susceptibility to bisphenol A] which results in decreased expression of ANKRD12 mRNA (PMID 35504463)
- [[Biotin co-treated with Pantothenic Acid co-treated with INS protein co-treated with Dexamethasone co-treated with 1-Methyl-3-isobutylxanthine co-treated with Rosiglitazone] results in increased susceptibility to bisphenol A] which results in decreased expression of ANKRD29 mRNA (PMID 35504463)
- [[Biotin co-treated with Pantothenic Acid co-treated with INS protein co-treated with Dexamethasone co-treated with 1-Methyl-3-isobutylxanthine co-treated with Rosiglitazone] results in increased susceptibility to bisphenol A] which results in decreased expression of ANKRD44 mRNA (PMID 35504463)
- [[Biotin co-treated with Pantothenic Acid co-treated with INS protein co-treated with Dexamethasone co-treated with 1-Methyl-3-isobutylxanthine co-treated with Rosiglitazone] results in increased susceptibility to bisphenol A] which results in decreased expression of ANKS4B mRNA (PMID 35504463)
- [[Biotin co-treated with Pantothenic Acid co-treated with INS protein co-treated with Dexamethasone co-treated with 1-Methyl-3-isobutylxanthine co-treated with Rosiglitazone] results in increased susceptibility to bisphenol A] which results in decreased expression of APOA1 mRNA (PMID 35504463)
- bisphenol A inhibits the reaction [FSHB protein results in increased abundance of AR protein] (PMID 25778539)
- [[Biotin co-treated with Pantothenic Acid co-treated with INS protein co-treated with Dexamethasone co-treated with 1-Methyl-3-isobutylxanthine co-treated with Rosiglitazone] results in increased susceptibility to bisphenol A] which results in decreased expression of ARHGAP23 mRNA (PMID 35504463)
- [[Biotin co-treated with Pantothenic Acid co-treated with INS protein co-treated with Dexamethasone co-treated with 1-Methyl-3-isobutylxanthine co-treated with Rosiglitazone] results in increased susceptibility to bisphenol A] which results in decreased expression of ARHGAP42 mRNA (PMID 35504463)
- [[Biotin co-treated with Pantothenic Acid co-treated with INS protein co-treated with Dexamethasone co-treated with 1-Methyl-3-isobutylxanthine co-treated with Rosiglitazone] results in increased susceptibility to bisphenol A] which results in decreased expression of ARL4C mRNA (PMID 35504463)
- [[Biotin co-treated with Pantothenic Acid co-treated with INS protein co-treated with Dexamethasone co-treated with 1-Methyl-3-isobutylxanthine co-treated with Rosiglitazone] results in increased susceptibility to bisphenol A] which results in decreased expression of ARRB1 mRNA (PMID 35504463)
- [[Biotin co-treated with Pantothenic Acid co-treated with INS protein co-treated with Dexamethasone co-treated with 1-Methyl-3-isobutylxanthine co-treated with Rosiglitazone] results in increased susceptibility to bisphenol A] which results in decreased expression of ARRDC2 mRNA (PMID 35504463)
- [[Biotin co-treated with Pantothenic Acid co-treated with INS protein co-treated with Dexamethasone co-treated with 1-Methyl-3-isobutylxanthine co-treated with Rosiglitazone] results in increased susceptibility to bisphenol A] which results in decreased expression of ASXL2 mRNA (PMID 35504463)
- [[Biotin co-treated with Pantothenic Acid co-treated with INS protein co-treated with Dexamethasone co-treated with 1-Methyl-3-isobutylxanthine co-treated with Rosiglitazone] results in increased susceptibility to bisphenol A] which results in decreased expression of ASXL3 mRNA (PMID 35504463)
- 4-phenylbutyric acid inhibits the reaction [bisphenol A results in increased expression of ATF4 mRNA] (PMID 37691111)
- Chloroquine promotes the reaction [bisphenol A results in increased expression of ATF4 mRNA] (PMID 36841186)
- Sirolimus inhibits the reaction [bisphenol A results in increased expression of ATF4 mRNA] (PMID 36841186)
- Tunicamycin promotes the reaction [bisphenol A results in increased expression of ATF4 mRNA] (PMID 37691111)
- 4-phenylbutyric acid inhibits the reaction [bisphenol A results in increased expression of ATF6 mRNA] (PMID 37691111)
- 4-phenylbutyric acid inhibits the reaction [bisphenol A results in increased expression of ATF6 protein] (PMID 37691111)
- Chloroquine promotes the reaction [bisphenol A results in increased expression of ATF6 mRNA] (PMID 36841186)
- Chloroquine promotes the reaction [bisphenol A results in increased expression of ATF6 protein] (PMID 36841186)
- Sirolimus inhibits the reaction [bisphenol A results in increased expression of ATF6 mRNA] (PMID 36841186)
- Sirolimus inhibits the reaction [bisphenol A results in increased expression of ATF6 protein] (PMID 36841186)
- Tunicamycin promotes the reaction [bisphenol A results in increased expression of ATF6 mRNA] (PMID 37691111)
- Tunicamycin promotes the reaction [bisphenol A results in increased expression of ATF6 protein] (PMID 37691111)
- [[Biotin co-treated with Pantothenic Acid co-treated with INS protein co-treated with Dexamethasone co-treated with 1-Methyl-3-isobutylxanthine co-treated with Rosiglitazone] results in increased susceptibility to bisphenol A] which results in decreased expression of ATF7IP2 mRNA (PMID 35504463)
- [[Biotin co-treated with Pantothenic Acid co-treated with INS protein co-treated with Dexamethasone co-treated with 1-Methyl-3-isobutylxanthine co-treated with Rosiglitazone] results in increased susceptibility to bisphenol A] which results in decreased expression of ATP10A mRNA (PMID 35504463)
- [[Biotin co-treated with Pantothenic Acid co-treated with INS protein co-treated with Dexamethasone co-treated with 1-Methyl-3-isobutylxanthine co-treated with Rosiglitazone] results in increased susceptibility to bisphenol A] which results in decreased expression of ATP11A mRNA (PMID 35504463)
- [[Biotin co-treated with Pantothenic Acid co-treated with INS protein co-treated with Dexamethasone co-treated with 1-Methyl-3-isobutylxanthine co-treated with Rosiglitazone] results in increased susceptibility to bisphenol A] which results in decreased expression of ATP12A mRNA (PMID 35504463)
- [[Biotin co-treated with Pantothenic Acid co-treated with INS protein co-treated with Dexamethasone co-treated with 1-Methyl-3-isobutylxanthine co-treated with Rosiglitazone] results in increased susceptibility to bisphenol A] which results in decreased expression of ATP8B1 mRNA (PMID 35504463)
- [[Biotin co-treated with Pantothenic Acid co-treated with INS protein co-treated with Dexamethasone co-treated with 1-Methyl-3-isobutylxanthine co-treated with Rosiglitazone] results in increased susceptibility to bisphenol A] which results in decreased expression of ATRNL1 mRNA (PMID 35504463)
- [[Biotin co-treated with Pantothenic Acid co-treated with INS protein co-treated with Dexamethasone co-treated with 1-Methyl-3-isobutylxanthine co-treated with Rosiglitazone] results in increased susceptibility to bisphenol A] which results in decreased expression of ATXN1 mRNA (PMID 35504463)
- [[Biotin co-treated with Pantothenic Acid co-treated with INS protein co-treated with Dexamethasone co-treated with 1-Methyl-3-isobutylxanthine co-treated with Rosiglitazone] results in increased susceptibility to bisphenol A] which results in increased expression of AVPI1 mRNA (PMID 35504463)
- [[Biotin co-treated with Pantothenic Acid co-treated with INS protein co-treated with Dexamethasone co-treated with 1-Methyl-3-isobutylxanthine co-treated with Rosiglitazone] results in increased susceptibility to bisphenol A] which results in decreased expression of B3GNT5 mRNA (PMID 35504463)
- 4-phenylbutyric acid inhibits the reaction [bisphenol A results in increased expression of BAX mRNA] (PMID 37691111)
- 4-phenylbutyric acid inhibits the reaction [bisphenol A results in increased expression of BAX protein] (PMID 37691111)
- Chloroquine promotes the reaction [bisphenol A results in increased expression of BAX mRNA] (PMID 36841186)
- Chloroquine promotes the reaction [bisphenol A results in increased expression of BAX protein] (PMID 36841186)
- Sirolimus inhibits the reaction [bisphenol A results in increased expression of BAX mRNA] (PMID 36841186)
- Sirolimus inhibits the reaction [bisphenol A results in increased expression of BAX protein] (PMID 36841186)
- Tunicamycin promotes the reaction [bisphenol A results in increased expression of BAX mRNA] (PMID 37691111)
- Tunicamycin promotes the reaction [bisphenol A results in increased expression of BAX protein] (PMID 37691111)
- [[Biotin co-treated with Pantothenic Acid co-treated with INS protein co-treated with Dexamethasone co-treated with 1-Methyl-3-isobutylxanthine co-treated with Rosiglitazone] results in increased susceptibility to bisphenol A] which results in decreased expression of BBX mRNA (PMID 35504463)
- [[Biotin co-treated with Pantothenic Acid co-treated with INS protein co-treated with Dexamethasone co-treated with 1-Methyl-3-isobutylxanthine co-treated with Rosiglitazone] results in increased susceptibility to bisphenol A] which results in decreased expression of BCAT1 mRNA (PMID 35504463)
- 4-phenylbutyric acid inhibits the reaction [bisphenol A results in decreased expression of BCL2 mRNA] (PMID 37691111)
- 4-phenylbutyric acid inhibits the reaction [bisphenol A results in decreased expression of BCL2 protein] (PMID 37691111)
- Chloroquine promotes the reaction [bisphenol A results in decreased expression of BCL2 mRNA] (PMID 36841186)
- Chloroquine promotes the reaction [bisphenol A results in decreased expression of BCL2 protein] (PMID 36841186)
- Sirolimus inhibits the reaction [bisphenol A results in decreased expression of BCL2 mRNA] (PMID 36841186)
- Sirolimus inhibits the reaction [bisphenol A results in decreased expression of BCL2 protein] (PMID 36841186)
- Tunicamycin promotes the reaction [bisphenol A results in decreased expression of BCL2 mRNA] (PMID 37691111)
- Tunicamycin promotes the reaction [bisphenol A results in decreased expression of BCL2 protein] (PMID 37691111)
